MNXR144397: cyanohydrin beta-glucosyltransferase

Reaction: UDP + Neryl beta-D-glucoside = UDP-alpha-D-glucose + nerol
Not balanced or not checked.
EC numbers: 2.4.1.85 (cyanohydrin beta-glucosyltransferase)

The same reaction in each source database:
- SABIO-RK 13486: UDPglucose + Nerol = UDP + Neryl beta-D-glucoside
